# YPK3

Organism: Saccharomyces cerevisiae S288C
Source: Gene Ontology annotations (SGD)

Targets (2):
- RPS6B (S000000385), 40S ribosomal protein eS6 RPS6B: target of protein serine/threonine kinase activity, direct assay, PMID 26582391; target of protein serine/threonine kinase activity, genetic interaction, PMID 26582391; target of protein serine/threonine kinase activity, mutant phenotype, PMID 26582391
- RPS6A (S000006011), 40S ribosomal protein eS6 RPS6A: target of protein serine/threonine kinase activity, direct assay, PMID 26582391; target of protein serine/threonine kinase activity, genetic interaction, PMID 26582391; target of protein serine/threonine kinase activity, mutant phenotype, PMID 26582391

Regulator gene: S000000232, putative protein kinase YPK3
